DNAJB7 (Homo sapiens): relations recorded in Comparative Toxicogenomics Database
Pathway Commons computed the links between genes from records about chemicals. Many just mean that two genes share a chemical or a treatment in the cited papers.

DNAJB7 is affected by 8-Br-cAMP [PMID 22079614]; CGP 52608 [PMID 28238834]; amiodarone [PMID 19774075]; coumarin [PMID 35688186]; perfluorononanoic acid [PMID 25812627]; perfluorooctanoic acid [PMID 25812627]; sunitinib [PMID 31533062]; tert-butyl hydroperoxide [PMID 29432895].
DNAJB7 is in a complex with RORA.